Ubiquinone biosynthesis in Mesorhizobium japonicum (strain LMG 29417 / CECT 9101 / MAFF 303099) (Mesorhizobium loti (strain MAFF 303099))

Class: Cofactor biosynthesis

Member: Ubiquinone/menaquinone biosynthesis C-methyltransferase UbiE, gene ubiE (mlr3165), UniProt Q98GV1, EC 2.1.1.163, 2.1.1.201
  a 2-demethylmenaquinol + S-adenosyl-L-methionine = a menaquinol + S-adenosyl-L-homocysteine + H(+) [RHEA:42640]
  a 2-methoxy-6-(all-trans-polyprenyl)benzene-1,4-diol + S-adenosyl-L-methionine = a 5-methoxy-2-methyl-3-(all-trans-polyprenyl)benzene-1,4-diol + S-adenosyl-L-homocysteine + H(+) [RHEA:28286]
  Evidence for the pathway: by sequence model
Member: Ubiquinone biosynthesis O-methyltransferase, gene ubiG (mlr3442), UniProt Q98G87, EC 2.1.1.222, 2.1.1.64
  a 3-demethylubiquinol + S-adenosyl-L-methionine = a ubiquinol + S-adenosyl-L-homocysteine + H(+) [RHEA:44380]
  a 3-(all-trans-polyprenyl)benzene-1,2-diol + S-adenosyl-L-methionine = a 2-methoxy-6-(all-trans-polyprenyl)phenol + S-adenosyl-L-homocysteine + H(+) [RHEA:31411]
  Evidence for the pathway: by sequence model
